Reaction: Glycerone phosphate + Dihydroxyacetone + DhaK <-> Enzyme-ligand complex (SABIO-RK)

Escherichia coli: phosphoenolpyruvate---glycerone phosphotransferase (EC 2.7.1.121), dhaK (P76015). Source: Phosphoenolpyruvate- and ATP-dependent dihydroxyacetone kinases: covalent substrate-binding and kinetic mechanism (PMID 15476397).
  - Glycerone phosphate + DhaK + Dihydroxyacetone => Enzyme-ligand complex